Ozone (part 14 of 46)
Homo sapiens, Comparative Toxicogenomics Database, MeSH D010126

- [Air Pollutants results in increased abundance of [Acrolein co-treated with methacrylaldehyde co-treated with alpha-pinene co-treated with Ozone]] which results in increased oxidation of FBXO36 mRNA (PMID 32699268)
- [Volatile Organic Compounds co-treated with Ozone] results in increased oxidation of FBXO36 mRNA (PMID 32699268)
- [Air Pollutants results in increased abundance of Ozone] which affects the expression of FBXO48 mRNA (PMID 35430440)
- [Air Pollutants results in increased abundance of Ozone] which affects the expression of FBXW5 mRNA (PMID 35430440)
- [Air Pollutants results in increased abundance of Ozone] which affects the expression of FBXW7 mRNA (PMID 35430440)
- [[Ozone results in increased oxidation of dimethylselenide] which results in increased expression of FBXW7-AS1 mRNA] which results in increased expression of FBXW7 mRNA (PMID 33656867)
- [Ozone results in increased oxidation of dimethylselenide] which results in increased expression of FBXW7-AS1 mRNA (PMID 33656867)
- [Air Pollutants results in increased abundance of Ozone] which affects the expression of FCER1A mRNA (PMID 35430440)
- [Air Pollutants results in increased abundance of Ozone] which affects the expression of FCER1G mRNA (PMID 35430440)
- [Ozone results in increased abundance of Soot metabolite] which results in decreased expression of FCER1G mRNA (PMID 28410501)
- [Air Pollutants results in increased abundance of Ozone] which affects the expression of FCGRT mRNA (PMID 35430440)
- [Air Pollutants results in increased abundance of Ozone] which affects the expression of FCHO1 mRNA (PMID 35430440)
- [Air Pollutants results in increased abundance of Ozone] which affects the expression of FCHSD1 mRNA (PMID 35430440)
- [Acrolein co-treated with methacrylaldehyde co-treated with alpha-pinene co-treated with Ozone] affects the expression of and affects the oxidation of FDFT1 mRNA (PMID 32699268)
- [Acrolein co-treated with methacrylaldehyde co-treated with alpha-pinene co-treated with Ozone] results in decreased expression of FDFT1 protein (PMID 32699268)
- [Acrolein co-treated with methacrylaldehyde co-treated with Ozone] results in decreased expression of and results in increased oxidation of FDFT1 mRNA (PMID 32845096)
- [Acrolein co-treated with methacrylaldehyde co-treated with Ozone] results in decreased expression of FDFT1 protein (PMID 32845096)
- [Air Pollutants results in increased abundance of [Acrolein co-treated with methacrylaldehyde co-treated with alpha-pinene co-treated with Ozone]] which affects the expression of and affects the oxidation of FDFT1 mRNA (PMID 32699268)
- [Air Pollutants results in increased abundance of [Acrolein co-treated with methacrylaldehyde co-treated with alpha-pinene co-treated with Ozone]] which results in decreased expression of FDFT1 protein (PMID 32699268)
- [Volatile Organic Compounds co-treated with Ozone] affects the expression of and affects the oxidation of FDFT1 mRNA (PMID 32699268)
- [Volatile Organic Compounds co-treated with Ozone] results in decreased expression of FDFT1 protein (PMID 32699268)
- [Air Pollutants results in increased abundance of Ozone] which affects the expression of FDPS mRNA (PMID 35430440)
- [Air Pollutants results in increased abundance of Ozone] which affects the expression of FECH mRNA (PMID 35430440)
- [Acrolein co-treated with methacrylaldehyde co-treated with alpha-pinene co-treated with Ozone] results in decreased expression of FERMT1 mRNA (PMID 32699268)
- [Acrolein co-treated with methacrylaldehyde co-treated with Ozone] results in decreased expression of FERMT1 mRNA (PMID 32845096)
- [Air Pollutants results in increased abundance of [Acrolein co-treated with methacrylaldehyde co-treated with alpha-pinene co-treated with Ozone]] which results in decreased expression of FERMT1 mRNA (PMID 32699268)
- [Volatile Organic Compounds co-treated with Ozone] results in decreased expression of FERMT1 mRNA (PMID 32699268)
- [Acrolein co-treated with methacrylaldehyde co-treated with alpha-pinene co-treated with Ozone] results in increased oxidation of FERMT2 mRNA (PMID 32699268)
- [Air Pollutants results in increased abundance of [Acrolein co-treated with methacrylaldehyde co-treated with alpha-pinene co-treated with Ozone]] which results in increased oxidation of FERMT2 mRNA (PMID 32699268)
- [Volatile Organic Compounds co-treated with Ozone] results in increased oxidation of FERMT2 mRNA (PMID 32699268)
- [Air Pollutants results in increased abundance of Ozone] which affects the expression of FES mRNA (PMID 35430440)
- [Aripiprazole co-treated with Ozone] results in increased expression of FEZ1 mRNA (PMID 31476115)
- [Air Pollutants results in increased abundance of Ozone] which affects the expression of FEZ2 mRNA (PMID 35430440)
- [Air Pollutants results in increased abundance of Ozone] which affects the expression of FGD3 mRNA (PMID 35430440)
- [Acrolein co-treated with methacrylaldehyde co-treated with alpha-pinene co-treated with Ozone] results in increased expression of FGD4 mRNA (PMID 32699268)
- [Air Pollutants results in increased abundance of [Acrolein co-treated with methacrylaldehyde co-treated with alpha-pinene co-treated with Ozone]] which results in increased expression of FGD4 mRNA (PMID 32699268)
- [Volatile Organic Compounds co-treated with Ozone] results in increased expression of FGD4 mRNA (PMID 32699268)
- [Acrolein co-treated with methacrylaldehyde co-treated with alpha-pinene co-treated with Ozone] results in decreased expression of FGF2 mRNA (PMID 32699268)
- [Air Pollutants results in increased abundance of [Acrolein co-treated with methacrylaldehyde co-treated with alpha-pinene co-treated with Ozone]] which results in decreased expression of FGF2 mRNA (PMID 32699268)
- [Volatile Organic Compounds co-treated with Ozone] results in decreased expression of FGF2 mRNA (PMID 32699268)
- [Acrolein co-treated with methacrylaldehyde co-treated with alpha-pinene co-treated with Ozone] affects the expression of FGFR1 mRNA (PMID 32699268)
- [Air Pollutants results in increased abundance of [Acrolein co-treated with methacrylaldehyde co-treated with alpha-pinene co-treated with Ozone]] which affects the expression of FGFR1 mRNA (PMID 32699268)
- [Volatile Organic Compounds co-treated with Ozone] affects the expression of FGFR1 mRNA (PMID 32699268)
- [Acrolein co-treated with methacrylaldehyde co-treated with alpha-pinene co-treated with Ozone] results in increased oxidation of FGFRL1 mRNA (PMID 32699268)
- [Air Pollutants results in increased abundance of [Acrolein co-treated with methacrylaldehyde co-treated with alpha-pinene co-treated with Ozone]] which results in increased oxidation of FGFRL1 mRNA (PMID 32699268)
- [Volatile Organic Compounds co-treated with Ozone] results in increased oxidation of FGFRL1 mRNA (PMID 32699268)
- [[Ozone results in increased oxidation of dimethylselenide] which results in increased expression of FHAD1-AS1 mRNA] which results in increased expression of FHAD1 mRNA (PMID 33656867)
- [Ozone results in increased oxidation of dimethylselenide] which results in increased expression of FHAD1-AS1 mRNA (PMID 33656867)
- [Air Pollutants results in increased abundance of Ozone] which affects the expression of FHDC1 mRNA (PMID 35430440)
- [Air Pollutants results in increased abundance of Ozone] which affects the expression of FHIP1B mRNA (PMID 35430440)
- [Air Pollutants results in increased abundance of Ozone] which affects the expression of FIGNL1 mRNA (PMID 35430440)
- [Acrolein co-treated with methacrylaldehyde co-treated with alpha-pinene co-treated with Ozone] results in increased expression of FILIP1L mRNA (PMID 32699268)
- [Air Pollutants results in increased abundance of [Acrolein co-treated with methacrylaldehyde co-treated with alpha-pinene co-treated with Ozone]] which results in increased expression of FILIP1L mRNA (PMID 32699268)
- [Volatile Organic Compounds co-treated with Ozone] results in increased expression of FILIP1L mRNA (PMID 32699268)
- [Acrolein co-treated with methacrylaldehyde co-treated with alpha-pinene co-treated with Ozone] results in increased expression of FIRRM mRNA (PMID 32699268)
- [Air Pollutants results in increased abundance of [Acrolein co-treated with methacrylaldehyde co-treated with alpha-pinene co-treated with Ozone]] which results in increased expression of FIRRM mRNA (PMID 32699268)
- [Volatile Organic Compounds co-treated with Ozone] results in increased expression of FIRRM mRNA (PMID 32699268)
- [Air Pollutants results in increased abundance of Ozone] which affects the expression of FKBP3 mRNA (PMID 35430440)
- [Air Pollutants results in increased abundance of Ozone] which affects the expression of FKBP9 mRNA (PMID 35430440)
- [Acrolein co-treated with methacrylaldehyde co-treated with alpha-pinene co-treated with Ozone] results in increased oxidation of FKRP mRNA (PMID 32699268)
- [Air Pollutants results in increased abundance of [Acrolein co-treated with methacrylaldehyde co-treated with alpha-pinene co-treated with Ozone]] which results in increased oxidation of FKRP mRNA (PMID 32699268)
- [Volatile Organic Compounds co-treated with Ozone] results in increased oxidation of FKRP mRNA (PMID 32699268)
- [Acrolein co-treated with methacrylaldehyde co-treated with alpha-pinene co-treated with Ozone] results in decreased expression of and results in increased oxidation of FKTN mRNA (PMID 32699268)
- [Air Pollutants results in increased abundance of [Acrolein co-treated with methacrylaldehyde co-treated with alpha-pinene co-treated with Ozone]] which results in decreased expression of and results in increased oxidation of FKTN mRNA (PMID 32699268)
- [Volatile Organic Compounds co-treated with Ozone] results in decreased expression of and results in increased oxidation of FKTN mRNA (PMID 32699268)
- [Acrolein co-treated with methacrylaldehyde co-treated with alpha-pinene co-treated with Ozone] results in increased oxidation of FLAD1 mRNA (PMID 32699268)
- [Air Pollutants results in increased abundance of [Acrolein co-treated with methacrylaldehyde co-treated with alpha-pinene co-treated with Ozone]] which results in increased oxidation of FLAD1 mRNA (PMID 32699268)
- [Volatile Organic Compounds co-treated with Ozone] results in increased oxidation of FLAD1 mRNA (PMID 32699268)
- [Air Pollutants results in increased abundance of Ozone] which affects the expression of FLI1 mRNA (PMID 35430440)
- [Acrolein co-treated with methacrylaldehyde co-treated with alpha-pinene co-treated with Ozone] results in increased oxidation of FLII mRNA (PMID 32699268)
- [Air Pollutants results in increased abundance of [Acrolein co-treated with methacrylaldehyde co-treated with alpha-pinene co-treated with Ozone]] which results in increased oxidation of FLII mRNA (PMID 32699268)
- [Volatile Organic Compounds co-treated with Ozone] results in increased oxidation of FLII mRNA (PMID 32699268)
- [Acrolein co-treated with methacrylaldehyde co-treated with Ozone] results in increased expression of FLNA mRNA (PMID 32845096)
- [[Ozone results in increased oxidation of dimethylselenide] which results in decreased expression of FLNB-AS1 mRNA] which results in decreased expression of FLNB mRNA (PMID 33656867)
- [Ozone results in increased oxidation of dimethylselenide] which results in decreased expression of FLNB-AS1 mRNA (PMID 33656867)
- [[Ozone results in increased oxidation of dimethylselenide] which results in increased expression of FLNC-AS1 mRNA] which results in increased expression of FLNC mRNA (PMID 33656867)
- [Ozone results in increased oxidation of dimethylselenide] which results in increased expression of FLNC-AS1 mRNA (PMID 33656867)
- [Acrolein co-treated with methacrylaldehyde co-treated with alpha-pinene co-treated with Ozone] results in increased expression of and results in increased oxidation of FLOT2 mRNA (PMID 32699268)
- [Air Pollutants results in increased abundance of [Acrolein co-treated with methacrylaldehyde co-treated with alpha-pinene co-treated with Ozone]] which results in increased expression of and results in increased oxidation of FLOT2 mRNA (PMID 32699268)
- [Volatile Organic Compounds co-treated with Ozone] results in increased expression of and results in increased oxidation of FLOT2 mRNA (PMID 32699268)
- [Acrolein co-treated with methacrylaldehyde co-treated with alpha-pinene co-treated with Ozone] results in decreased expression of FLRT3 mRNA (PMID 32699268)
- [Air Pollutants results in increased abundance of [Acrolein co-treated with methacrylaldehyde co-treated with alpha-pinene co-treated with Ozone]] which results in decreased expression of FLRT3 mRNA (PMID 32699268)
- [Volatile Organic Compounds co-treated with Ozone] results in decreased expression of FLRT3 mRNA (PMID 32699268)
- [Air Pollutants results in increased abundance of Ozone] which results in increased expression of FLT1 protein (PMID 37556304)
- [Air Pollutants results in increased abundance of Ozone] which affects the expression of FMNL1 mRNA (PMID 35430440)
- [Air Pollutants results in increased abundance of Ozone] which affects the expression of FMNL3 mRNA (PMID 35430440)
- [Air Pollutants results in increased abundance of Ozone] which affects the expression of FMO4 mRNA (PMID 35430440)
- [Acrolein co-treated with methacrylaldehyde co-treated with alpha-pinene co-treated with Ozone] results in decreased expression of FN1 mRNA (PMID 32699268)
- [Acrolein co-treated with methacrylaldehyde co-treated with Ozone] results in increased expression of FN1 mRNA (PMID 32845096)
- [Air Pollutants results in increased abundance of [Acrolein co-treated with methacrylaldehyde co-treated with alpha-pinene co-treated with Ozone]] which results in decreased expression of FN1 mRNA (PMID 32699268)
- [Volatile Organic Compounds co-treated with Ozone] results in decreased expression of FN1 mRNA (PMID 32699268)
- [Acrolein co-treated with methacrylaldehyde co-treated with alpha-pinene co-treated with Ozone] results in increased oxidation of FN3KRP mRNA (PMID 32699268)
- [Air Pollutants results in increased abundance of [Acrolein co-treated with methacrylaldehyde co-treated with alpha-pinene co-treated with Ozone]] which results in increased oxidation of FN3KRP mRNA (PMID 32699268)
- [Volatile Organic Compounds co-treated with Ozone] results in increased oxidation of FN3KRP mRNA (PMID 32699268)
- [Air Pollutants results in increased abundance of Ozone] which affects the expression of FNBP1 mRNA (PMID 35430440)
- [Acrolein co-treated with methacrylaldehyde co-treated with alpha-pinene co-treated with Ozone] results in increased oxidation of FNBP1L mRNA (PMID 32699268)
- [Air Pollutants results in increased abundance of [Acrolein co-treated with methacrylaldehyde co-treated with alpha-pinene co-treated with Ozone]] which results in increased oxidation of FNBP1L mRNA (PMID 32699268)
- [Volatile Organic Compounds co-treated with Ozone] results in increased oxidation of FNBP1L mRNA (PMID 32699268)
- [Acrolein co-treated with methacrylaldehyde co-treated with alpha-pinene co-treated with Ozone] results in increased oxidation of FNIP1 mRNA (PMID 32699268)
- [Air Pollutants results in increased abundance of [Acrolein co-treated with methacrylaldehyde co-treated with alpha-pinene co-treated with Ozone]] which results in increased oxidation of FNIP1 mRNA (PMID 32699268)
- [Volatile Organic Compounds co-treated with Ozone] results in increased oxidation of FNIP1 mRNA (PMID 32699268)
- [Acrolein co-treated with methacrylaldehyde co-treated with alpha-pinene co-treated with Ozone] results in increased oxidation of FNTA mRNA (PMID 32699268)
- [Air Pollutants results in increased abundance of [Acrolein co-treated with methacrylaldehyde co-treated with alpha-pinene co-treated with Ozone]] which results in increased oxidation of FNTA mRNA (PMID 32699268)
- [Air Pollutants results in increased abundance of Ozone] which affects the expression of FNTA mRNA (PMID 35430440)
- [Volatile Organic Compounds co-treated with Ozone] results in increased oxidation of FNTA mRNA (PMID 32699268)
- [Acrolein co-treated with methacrylaldehyde co-treated with alpha-pinene co-treated with Ozone] results in decreased expression of and results in increased oxidation of FOCAD mRNA (PMID 32699268)
- [Air Pollutants results in increased abundance of [Acrolein co-treated with methacrylaldehyde co-treated with alpha-pinene co-treated with Ozone]] which results in decreased expression of and results in increased oxidation of FOCAD mRNA (PMID 32699268)
- [Volatile Organic Compounds co-treated with Ozone] results in decreased expression of and results in increased oxidation of FOCAD mRNA (PMID 32699268)
- [Air Pollutants results in increased abundance of Ozone] which affects the expression of FOPNL mRNA (PMID 35430440)
- [Acrolein co-treated with methacrylaldehyde co-treated with alpha-pinene co-treated with Ozone] affects the expression of FOS mRNA (PMID 32699268)
- [Acrolein co-treated with methacrylaldehyde co-treated with Ozone] results in increased expression of FOS mRNA (PMID 32845096)
- [Air Pollutants results in increased abundance of [Acrolein co-treated with methacrylaldehyde co-treated with alpha-pinene co-treated with Ozone]] which affects the expression of FOS mRNA (PMID 32699268)
- [Air Pollutants results in increased abundance of Ozone] which affects the expression of FOS mRNA (PMID 35430440)
- [Volatile Organic Compounds co-treated with Ozone] affects the expression of FOS mRNA (PMID 32699268)
- [Air Pollutants results in increased abundance of Ozone] which affects the expression of FOSB mRNA (PMID 35430440)
- [[Ozone results in increased oxidation of dimethylselenide] which results in decreased expression of FOXC2-AS1 mRNA] which results in decreased expression of FOXC2 mRNA (PMID 33656867)
- [Ozone results in increased oxidation of dimethylselenide] which results in decreased expression of FOXC2-AS1 mRNA (PMID 33656867)
- [Acrolein co-treated with methacrylaldehyde co-treated with alpha-pinene co-treated with Ozone] results in decreased expression of FOXK1 mRNA (PMID 32699268)
- [Air Pollutants results in increased abundance of [Acrolein co-treated with methacrylaldehyde co-treated with alpha-pinene co-treated with Ozone]] which results in decreased expression of FOXK1 mRNA (PMID 32699268)
- [Volatile Organic Compounds co-treated with Ozone] results in decreased expression of FOXK1 mRNA (PMID 32699268)
- [Air Pollutants results in increased abundance of Ozone] which affects the expression of FOXO3 mRNA (PMID 35430440)
- [Acrolein co-treated with methacrylaldehyde co-treated with alpha-pinene co-treated with Ozone] results in decreased expression of FOXP1 mRNA (PMID 32699268)
- [Air Pollutants results in increased abundance of [Acrolein co-treated with methacrylaldehyde co-treated with alpha-pinene co-treated with Ozone]] which results in decreased expression of FOXP1 mRNA (PMID 32699268)
- [Volatile Organic Compounds co-treated with Ozone] results in decreased expression of FOXP1 mRNA (PMID 32699268)
- [Air Pollutants results in increased abundance of Ozone] which affects the methylation of FOXP3 gene (PMID 33603036)
- [Air Pollutants results in increased abundance of Ozone] which results in decreased methylation of FOXP3 promoter (PMID 29317916)
- [Acrolein co-treated with methacrylaldehyde co-treated with alpha-pinene co-treated with Ozone] results in increased oxidation of FPGS mRNA (PMID 32699268)
- [Air Pollutants results in increased abundance of [Acrolein co-treated with methacrylaldehyde co-treated with alpha-pinene co-treated with Ozone]] which results in increased oxidation of FPGS mRNA (PMID 32699268)
- [Volatile Organic Compounds co-treated with Ozone] results in increased oxidation of FPGS mRNA (PMID 32699268)
- [Air Pollutants results in increased abundance of Ozone] which affects the expression of FPR1 mRNA (PMID 35430440)
- [Air Pollutants results in increased abundance of Ozone] which affects the expression of FRAT2 mRNA (PMID 35430440)
- [Air Pollutants results in increased abundance of Ozone] which affects the expression of FRG1 mRNA (PMID 35430440)
- [Acrolein co-treated with methacrylaldehyde co-treated with alpha-pinene co-treated with Ozone] results in increased oxidation of FRMD6 mRNA (PMID 32699268)
- [Acrolein co-treated with methacrylaldehyde co-treated with Ozone] results in increased oxidation of FRMD6 mRNA (PMID 32845096)
- [Air Pollutants results in increased abundance of [Acrolein co-treated with methacrylaldehyde co-treated with alpha-pinene co-treated with Ozone]] which results in increased oxidation of FRMD6 mRNA (PMID 32699268)
- [Volatile Organic Compounds co-treated with Ozone] results in increased oxidation of FRMD6 mRNA (PMID 32699268)
- [Air Pollutants results in increased abundance of Ozone] which affects the expression of FRMD8 mRNA (PMID 35430440)
- [Acrolein co-treated with methacrylaldehyde co-treated with alpha-pinene co-treated with Ozone] results in increased oxidation of FSBP mRNA (PMID 32699268)
- [Air Pollutants results in increased abundance of [Acrolein co-treated with methacrylaldehyde co-treated with alpha-pinene co-treated with Ozone]] which results in increased oxidation of FSBP mRNA (PMID 32699268)
- [Volatile Organic Compounds co-treated with Ozone] results in increased oxidation of FSBP mRNA (PMID 32699268)
- [Acrolein co-treated with methacrylaldehyde co-treated with alpha-pinene co-treated with Ozone] results in decreased expression of FSD1L mRNA (PMID 32699268)
- [Air Pollutants results in increased abundance of [Acrolein co-treated with methacrylaldehyde co-treated with alpha-pinene co-treated with Ozone]] which results in decreased expression of FSD1L mRNA (PMID 32699268)
- [Volatile Organic Compounds co-treated with Ozone] results in decreased expression of FSD1L mRNA (PMID 32699268)
- [Acrolein co-treated with methacrylaldehyde co-treated with alpha-pinene co-treated with Ozone] results in decreased expression of and results in increased oxidation of FTH1 mRNA (PMID 32699268)
- [Air Pollutants results in increased abundance of [Acrolein co-treated with methacrylaldehyde co-treated with alpha-pinene co-treated with Ozone]] which results in decreased expression of and results in increased oxidation of FTH1 mRNA (PMID 32699268)
- [Volatile Organic Compounds co-treated with Ozone] results in decreased expression of and results in increased oxidation of FTH1 mRNA (PMID 32699268)
- [Acrolein co-treated with methacrylaldehyde co-treated with alpha-pinene co-treated with Ozone] results in increased oxidation of FTO mRNA (PMID 32699268)
- [Air Pollutants results in increased abundance of [Acrolein co-treated with methacrylaldehyde co-treated with alpha-pinene co-treated with Ozone]] which results in increased oxidation of FTO mRNA (PMID 32699268)
- [Volatile Organic Compounds co-treated with Ozone] results in increased oxidation of FTO mRNA (PMID 32699268)
- [Acrolein co-treated with methacrylaldehyde co-treated with alpha-pinene co-treated with Ozone] results in decreased expression of FUS mRNA (PMID 32699268)
- [Air Pollutants results in increased abundance of [Acrolein co-treated with methacrylaldehyde co-treated with alpha-pinene co-treated with Ozone]] which results in decreased expression of FUS mRNA (PMID 32699268)
- [Volatile Organic Compounds co-treated with Ozone] results in decreased expression of FUS mRNA (PMID 32699268)
- [Air Pollutants results in increased abundance of Ozone] which affects the expression of FUT7 mRNA (PMID 35430440)
- [Acrolein co-treated with methacrylaldehyde co-treated with alpha-pinene co-treated with Ozone] results in decreased expression of FYCO1 mRNA (PMID 32699268)
- [Air Pollutants results in increased abundance of [Acrolein co-treated with methacrylaldehyde co-treated with alpha-pinene co-treated with Ozone]] which results in decreased expression of FYCO1 mRNA (PMID 32699268)
- [Volatile Organic Compounds co-treated with Ozone] results in decreased expression of FYCO1 mRNA (PMID 32699268)
- [Air Pollutants results in increased abundance of Ozone] which affects the expression of FYTTD1 mRNA (PMID 35430440)
- [Acrolein co-treated with methacrylaldehyde co-treated with alpha-pinene co-treated with Ozone] results in increased oxidation of FZD3 mRNA (PMID 32699268)
- [Air Pollutants results in increased abundance of [Acrolein co-treated with methacrylaldehyde co-treated with alpha-pinene co-treated with Ozone]] which results in increased oxidation of FZD3 mRNA (PMID 32699268)
- [Volatile Organic Compounds co-treated with Ozone] results in increased oxidation of FZD3 mRNA (PMID 32699268)
- [Acrolein co-treated with methacrylaldehyde co-treated with alpha-pinene co-treated with Ozone] results in increased oxidation of FZR1 mRNA (PMID 32699268)
- [Air Pollutants results in increased abundance of [Acrolein co-treated with methacrylaldehyde co-treated with alpha-pinene co-treated with Ozone]] which results in increased oxidation of FZR1 mRNA (PMID 32699268)
- [Air Pollutants results in increased abundance of Ozone] which affects the expression of FZR1 mRNA (PMID 35430440)
- [Volatile Organic Compounds co-treated with Ozone] results in increased oxidation of FZR1 mRNA (PMID 32699268)
- [Air Pollutants results in increased abundance of Ozone] which affects the expression of G0S2 mRNA (PMID 35430440)
- [Acrolein co-treated with methacrylaldehyde co-treated with alpha-pinene co-treated with Ozone] results in decreased expression of G3BP1 mRNA (PMID 32699268)
- [Air Pollutants results in increased abundance of [Acrolein co-treated with methacrylaldehyde co-treated with alpha-pinene co-treated with Ozone]] which results in decreased expression of G3BP1 mRNA (PMID 32699268)
- [Air Pollutants results in increased abundance of Ozone] which affects the expression of G3BP1 mRNA (PMID 35430440)
- [Volatile Organic Compounds co-treated with Ozone] results in decreased expression of G3BP1 mRNA (PMID 32699268)
- [Acrolein co-treated with methacrylaldehyde co-treated with alpha-pinene co-treated with Ozone] results in increased expression of GAA mRNA (PMID 32699268)
- [Acrolein co-treated with methacrylaldehyde co-treated with Ozone] results in increased expression of GAA mRNA (PMID 32845096)
- [Air Pollutants results in increased abundance of [Acrolein co-treated with methacrylaldehyde co-treated with alpha-pinene co-treated with Ozone]] which results in increased expression of GAA mRNA (PMID 32699268)
- [Volatile Organic Compounds co-treated with Ozone] results in increased expression of GAA mRNA (PMID 32699268)
- [Air Pollutants results in increased abundance of Ozone] which affects the expression of GAB1 mRNA (PMID 35430440)
- [Air Pollutants results in increased abundance of Ozone] which affects the expression of GAB2 mRNA (PMID 35430440)
- [Air Pollutants results in increased abundance of Ozone] which affects the expression of GABARAPL1 mRNA (PMID 35430440)
- [Acrolein co-treated with methacrylaldehyde co-treated with alpha-pinene co-treated with Ozone] results in increased expression of GABBR1 mRNA (PMID 32699268)
- [Acrolein co-treated with methacrylaldehyde co-treated with Ozone] results in increased expression of GABBR1 mRNA (PMID 32845096)
- [Air Pollutants results in increased abundance of [Acrolein co-treated with methacrylaldehyde co-treated with alpha-pinene co-treated with Ozone]] which results in increased expression of GABBR1 mRNA (PMID 32699268)
- [Volatile Organic Compounds co-treated with Ozone] results in increased expression of GABBR1 mRNA (PMID 32699268)
- [Acrolein co-treated with methacrylaldehyde co-treated with alpha-pinene co-treated with Ozone] results in increased oxidation of GABPA mRNA (PMID 32699268)
- [Air Pollutants results in increased abundance of [Acrolein co-treated with methacrylaldehyde co-treated with alpha-pinene co-treated with Ozone]] which results in increased oxidation of GABPA mRNA (PMID 32699268)
- [Volatile Organic Compounds co-treated with Ozone] results in increased oxidation of GABPA mRNA (PMID 32699268)
- [Acrolein co-treated with methacrylaldehyde co-treated with Ozone] results in decreased expression of GABPB1 mRNA (PMID 32845096)
- [Air Pollutants results in increased abundance of Ozone] which affects the expression of GAK mRNA (PMID 35430440)
- [Air Pollutants results in increased abundance of Ozone] which affects the expression of GALE mRNA (PMID 35430440)
- [Air Pollutants results in increased abundance of Ozone] which affects the expression of GALNS mRNA (PMID 35430440)
- [Acrolein co-treated with methacrylaldehyde co-treated with Ozone] results in increased oxidation of GALNT10 mRNA (PMID 32845096)
- [Air Pollutants results in increased abundance of Ozone] which affects the expression of GALNT10 mRNA (PMID 35430440)
- [Acrolein co-treated with methacrylaldehyde co-treated with alpha-pinene co-treated with Ozone] results in increased expression of GALNT2 mRNA (PMID 32699268)
- [Air Pollutants results in increased abundance of [Acrolein co-treated with methacrylaldehyde co-treated with alpha-pinene co-treated with Ozone]] which results in increased expression of GALNT2 mRNA (PMID 32699268)
- [Volatile Organic Compounds co-treated with Ozone] results in increased expression of GALNT2 mRNA (PMID 32699268)
- [Air Pollutants results in increased abundance of Ozone] which affects the expression of GALNT6 mRNA (PMID 35430440)
- [Acrolein co-treated with methacrylaldehyde co-treated with alpha-pinene co-treated with Ozone] results in increased oxidation of GANAB mRNA (PMID 32699268)
- [Acrolein co-treated with methacrylaldehyde co-treated with Ozone] results in increased oxidation of GANAB mRNA (PMID 32845096)
- [Air Pollutants results in increased abundance of [Acrolein co-treated with methacrylaldehyde co-treated with alpha-pinene co-treated with Ozone]] which results in increased oxidation of GANAB mRNA (PMID 32699268)
